Kinin receptors in breast cancer cell migration, invasion, and tumor growth in vivo
Kinin Receptors B1 and B2 Mediate Breast Cancer Cell Migration and Invasion by Activating the FAK-Src Axis. Felipe González-Turén, et al. Int J Mol Sci. 2024 Nov;25(21). PMC11546324, F6

The role of kinin receptors in breast cancer cell migration, invasion, and tumor growth in vivo. This figure illustrates the proposed mechanism by which B1 and B2 receptor activation leads to enhanced cell motility and invasiveness, while receptor antagonism hinders tumor progression: (a) activation of B1 and B2 receptors by LDBK and BK induces migration and invasion in breast cancer cells through the FAK–Src signaling pathway; and (b) in vivo antagonism of both B1 and B2 receptors impairs breast tumor growth, highlighting the therapeutic potential of receptor blockade in breast cancer treatment

Text mining of the figure suggests these Homo sapiens genes: BDKRB1, BDKRB2, SRC, FGR, FYN, YES1, PTK2, SSNA1
